Retinol metabolism in Gallus gallus (Chicken)

Class: Cofactor metabolism

Member: Aldehyde dehydrogenase 1A1, gene ALDH1A1, UniProt P27463, EC 1.2.1.19, 1.2.1.28, 1.2.1.3, 1.2.1.36
  an aldehyde + NAD(+) + H2O => a carboxylate + NADH + 2 H(+) [RHEA:16185]
  all-trans-retinal + NAD(+) + H2O => all-trans-retinoate + NADH + 2 H(+) [RHEA:42080]
  9-cis-retinal + NAD(+) + H2O => 9-cis-retinoate + NADH + 2 H(+) [RHEA:42084]
  11-cis-retinal + NAD(+) + H2O => 11-cis-retinoate + NADH + 2 H(+) [RHEA:47132]
  13-cis-retinal + NAD(+) + H2O => 13-cis-retinoate + NADH + 2 H(+) [RHEA:67332]
  3-deoxyglucosone + NAD(+) + H2O => 2-dehydro-3-deoxy-D-gluconate + NADH + 2 H(+) [RHEA:67244]
  (E)-4-hydroxynon-2-enal + NAD(+) + H2O => (E)-4-hydroxynon-2-enoate + NADH + 2 H(+) [RHEA:67248]
  malonaldehyde + NAD(+) + H2O => 3-oxopropanoate + NADH + 2 H(+) [RHEA:67252]
  hexanal + NAD(+) + H2O => hexanoate + NADH + 2 H(+) [RHEA:67276]
  propanal + NAD(+) + H2O => propanoate + NADH + 2 H(+) [RHEA:67256]
  acetaldehyde + NAD(+) + H2O => acetate + NADH + 2 H(+) [RHEA:25294]
  benzaldehyde + NAD(+) + H2O => benzoate + NADH + 2 H(+) [RHEA:11840]
  4-aminobutanal + NAD(+) + H2O => 4-aminobutanoate + NADH + 2 H(+) [RHEA:19105]
  D-glyceraldehyde + NAD(+) + H2O => (R)-glycerate + NADH + 2 H(+) [RHEA:30783]
  acrolein + NAD(+) + H2O => acrylate + NADH + 2 H(+) [RHEA:69084]
  butanal + NAD(+) + H2O => butanoate + NADH + 2 H(+) [RHEA:69088]
  pentanal + NAD(+) + H2O => pentanoate + NADH + 2 H(+) [RHEA:69092]
  heptanal + NAD(+) + H2O => heptanoate + NADH + 2 H(+) [RHEA:44108]
  octanal + NAD(+) + H2O => octanoate + NADH + 2 H(+) [RHEA:44100]
  nonanal + NAD(+) + H2O => nonanoate + NADH + 2 H(+) [RHEA:69759]
  decanal + NAD(+) + H2O => decanoate + NADH + 2 H(+) [RHEA:44104]
  undecanal + NAD(+) + H2O => undecanoate + NADH + 2 H(+) [RHEA:88099]
  dodecanoate + NADH + 2 H(+) => dodecanal + NAD(+) + H2O [RHEA:44168]
  tridecanal + NAD(+) + H2O => tridecanoate + NADH + 2 H(+) [RHEA:88103]
  (Z)-hept-4-enal + NAD(+) + H2O => (Z)-hept-4-enoate + NADH + 2 H(+) [RHEA:88111]
  (E)-non-2-enal + NAD(+) + H2O => (E)-non-2-enoate + NADH + 2 H(+) [RHEA:69767]
  (E)-cinnamaldehyde + NAD(+) + H2O => (E)-cinnamate + NADH + 2 H(+) [RHEA:88115]
  3-phenylpropanal + NAD(+) + H2O => 3-phenylpropanoate + NADH + 2 H(+) [RHEA:88119]
  Location: Cytoplasm, cytosol. Cell projection, axon
  Function: Cytosolic dehydrogenase that catalyzes the NAD(+)-dependent irreversible oxidation of a wide range of aldehydes to their corresponding carboxylic acid (By similarity). Functions downstream of retinol dehydrogenases and catalyzes the oxidation of retinaldehyde into retinoic acid, the second step in the oxidation of retinol/vitamin A into retinoic acid. This pathway is crucial to control the levels of retinol and retinoic acid, two important molecules which excess can be teratogenic and cytotoxic (By similarity). Also oxidizes aldehydes resulting from lipid peroxidation like (E)-4-hydroxynon-2-enal/HNE, malonaldehyde and hexanal that form protein adducts and are highly cytotoxic. By participating for instance to the clearance of (E)-4-hydroxynon-2-enal/HNE in the lens epithelium prevents the formation of HNE-protein adducts and lens opacification. Also functions downstream of fructosamine-3-kinase in the fructosamine degradation pathway by catalyzing the oxidation of 3-deoxyglucosone, the carbohydrate product of fructosamine 3-phosphate decomposition, which is itself a potent glycating agent that may react with lysine and arginine side-chains of proteins (By similarity). Also has an aminobutyraldehyde dehydrogenase activity and is probably part of an alternative pathway for the biosynthesis of GABA/4-aminobutanoate in midbrain, thereby playing a role in GABAergic synaptic transmission (By similarity). Displays enzymatic activity toward a variety of aldehyde odorant substrates in vitro and may contribute to odorant metabolism (By similarity).
  Evidence for the pathway: by similarity
Member: Retinal dehydrogenase 2, gene ALDH1A2, UniProt O93344, EC 1.2.1.36
  retinal + NAD(+) + H2O => retinoate + NADH + 2 H(+) [RHEA:16177]
  all-trans-retinal + NAD(+) + H2O => all-trans-retinoate + NADH + 2 H(+) [RHEA:42080]
  all-trans-13,14-dihydroretinal + NAD(+) + H2O => all-trans-13,14-dihydroretinoate + NADH + 2 H(+) [RHEA:75119]
  Location: Cytoplasm
  Evidence for the pathway: by similarity
Member: Beta,beta-carotene 15,15'-dioxygenase, gene BCO1, UniProt Q9I993, EC 1.13.11.63
  all-trans-beta-carotene + O2 => 2 all-trans-retinal [RHEA:32887] PMID:10799297
  Cofactors: Fe(2+)
  Location: Cytoplasm, cytosol
  Function: Symmetrically cleaves beta-carotene into two molecules of retinal using a dioxygenase mechanism.
  Evidence for the pathway: curator inference (PMID:10799297)
